T-box(Gly) regulon
Streptococcus pyogenes M1 GAS, RegPrecise 3

Biological process: Amino acid metabolism
Effector: Gly-tRNA
Regulator family: RF00230
Regulog: T-box(Gly) - Streptococcaceae
Regulator type: RNA regulatory element
Size: 3 genes in 1 operons
Method: comparative genomics reconstruction; positions are relative to the first gene's start codon

Regulated operons:
Operon glyQ-glyS-ylaC
  Element: CTAAACTAGACTCTA... at -341 (score 47.4)
  glyQ (SPy1689): Glycyl-tRNA synthetase alpha chain (EC 6.1.1.14)
  glyS (SPy1688): Glycyl-tRNA synthetase beta chain (EC 6.1.1.14)
  ylaC (SPy1687): hypothetical protein
